OptFlux repository model iNJ661m: Valine Leucine and Isoleucine Metabolism
Organism: Mycobacterium tuberculosis H37Rv
14 reactions and 12 genes.

- 2-Oxobutanoate + H + Pyruvate => S-2-Aceto-2-hydroxybutanoate + CO2 in the cytoplasm. 2 aceto 2 hydroxybutanoate synthase (EC 2.2.1.6), no gene assigned.
- S-2-Aceto-2-hydroxybutanoate + H + Nicotinamide-adenine-dinucleotide-phosphate-reduced => R-2-3-Dihydroxy-3-methylpentanoate + Nicotinamide-adenine-dinucleotide-phosphate in the cytoplasm. ketol acid reductoisomerase 2 Aceto 2 hydroxybutanoate, encoded by ilvC [Rv3001c].
- R-2-3-Dihydroxy-3-methylpentanoate => S-3-Methyl-2-oxopentanoate + H2O in the cytoplasm. Dihydroxy acid dehydratase 2 3 dihydroxy 3 methylpentanoate (EC 4.2.1.9), no gene assigned.
- 2-Oxoglutarate + L-Isoleucine <=> S-3-Methyl-2-oxopentanoate + L-Glutamate in the cytoplasm. isoleucine transaminase (EC 2.6.1.42), encoded by ilvE [Rv2210c].
- 2-Oxoglutarate + L-Leucine <=> 4-Methyl-2-oxopentanoate + L-Glutamate in the cytoplasm. leucine transaminase (EC 2.6.1.42, 2.6.1.6, 2.6.1.67), encoded by ilvE [Rv2210c].
- 2-Oxoglutarate + L-Valine <=> 3-Methyl-2-oxobutanoate + L-Glutamate in the cytoplasm. valine transaminase (EC 2.6.1.42, 2.6.1.6), encoded by ilvE [Rv2210c].
- 3-Methyl-2-oxobutanoate + Acetyl-CoA + H2O => 3-Carboxy-3-hydroxy-4-methylpentanoate + Coenzyme-A + H in the cytoplasm. 2 isopropylmalate synthase (EC 2.3.3.13), encoded by leuA [Rv3710].
- 2-Isopropylmaleate + H2O <=> 3-Carboxy-3-hydroxy-4-methylpentanoate in the cytoplasm. 2 isopropylmalate hydratase (EC 4.2.1.33), encoded by leuD [Rv2987c] and leuC [Rv2988c].
- H + 2 Pyruvate => S-2-Acetolactate + CO2 in the cytoplasm. acetolactate synthase (EC 2.2.1.6), encoded by (ilvG [Rv1820] and ilvN [Rv3002c]) or (ilvN [Rv3002c] and ilvX [Rv3509c]) or (ilvN [Rv3002c] and ilvB1 [Rv3003c]) or (ilvN [Rv3002c] and ilvB2 [Rv3470c]) or (ilvN [Rv3002c] and ilvX [Rv3509c]).
- S-2-Acetolactate + H + Nicotinamide-adenine-dinucleotide-phosphate-reduced => R-2-3-Dihydroxy-3-methylbutanoate + Nicotinamide-adenine-dinucleotide-phosphate in the cytoplasm. acetohydroxy acid isomeroreductase, encoded by ilvC [Rv3001c].
- R-2-3-Dihydroxy-3-methylbutanoate => 3-Methyl-2-oxobutanoate + H2O in the cytoplasm. dihydroxy acid dehydratase 2 3 dihydroxy 3 methylbutanoate (EC 4.2.1.9), encoded by ilvD [Rv0189c].
- 3-Carboxy-2-hydroxy-4-methylpentanoate + Nicotinamide-adenine-dinucleotide => 3-Carboxy-4-methyl-2-oxopentanoate + H + Nicotinamide-adenine-dinucleotide-reduced in the cytoplasm. 3 isopropylmalate dehydrogenase (EC 1.1.1.85), encoded by leuB [Rv2995c].
- 3-Carboxy-4-methyl-2-oxopentanoate + H => 4-Methyl-2-oxopentanoate + CO2 in the cytoplasm. 2 Oxo 4 methyl 3 carboxypentanoate decarboxylation (EC 1.1.1.85), no gene assigned.
- 3-Carboxy-2-hydroxy-4-methylpentanoate <=> 2-Isopropylmaleate + H2O in the cytoplasm. 3 isopropylmalate dehydratase (EC 4.2.1.33), encoded by leuD [Rv2987c] and leuC [Rv2988c].